# PUR regulon

Organism: Shewanella sp MR-7
Source: RegPrecise 3
Regulator type: Transcription factor
Size: 9 genes in 4 operons
Method: comparative genomics reconstruction; positions are relative to the first gene's start codon

Regulated operons:
- guaB-guaA. Site: TATAATCCCGCCGCAATATT at -59 (score 4.5). Genes: guaB (Shewmr7_1305): Inosine-5'-monophosphate dehydrogenase (EC 1.1.1.205); guaA (Shewmr7_1306): GMP synthase [glutamine-hydrolyzing] (EC 6.3.5.2).
- purE-purK. Site: TATTATTCTGCGCCATGATG at -113 (score 4.8). Genes: purE (Shewmr7_3057): Phosphoribosylaminoimidazole carboxylase catalytic subunit (EC 4.1.1.21); purK (Shewmr7_3058): Phosphoribosylaminoimidazole carboxylase ATPase subunit (EC 4.1.1.21).
- purM-purN. Site: TAGAATACCGCCGCATAAAA at -52 (score 5.6). Genes: purM (Shewmr7_2452): Phosphoribosylformylglycinamidine cyclo-ligase (EC 6.3.3.1); purN (Shewmr7_2453): Phosphoribosylglycinamide formyltransferase (EC 2.1.2.2).
- gcvT-gcvH-gcvP. Site: TATAATTTCGCCGCATTTTA at -229 (score 5.6). Genes: gcvT (Shewmr7_0622): Aminomethyltransferase (glycine cleavage system T protein) (EC 2.1.2.10); gcvH (Shewmr7_0623): Glycine cleavage system H protein; gcvP (Shewmr7_0624): Glycine dehydrogenase [decarboxylating] (glycine cleavage system P protein) (EC 1.4.4.2).

Biological process: Purine metabolism
Regulator family: [Other]
Regulog: PUR - Shewanellaceae
